ZNF713 (Homo sapiens): relations recorded in Comparative Toxicogenomics Database
Pathway Commons computed the links between genes from records about chemicals. Many just mean that two genes share a chemical or a treatment in the cited papers.

ZNF713 has its expression controlled by INS [PMID 28628672].
ZNF713 is affected by 3-isobutyl-1-methyl-7H-xanthine [PMID 28628672]; Arsenic [PMID 25304211]; CGP 52608 [PMID 28238834]; benzo[a]pyrene [PMID 27901495]; bisphenol A [PMID 28628672]; bisphenol F [PMID 28628672]; cisplatin [PMID 27594783]; dexamethasone [PMID 28628672]; entinostat [PMID 27188386]; indometacin [PMID 28628672]; malathion [PMID 37047231]; pentanal [PMID 26079696]; sodium arsenite [PMID 34032870]; sunitinib [PMID 31533062]; valproic acid [PMID 25979313, 28001369]; vorinostat [PMID 27188386].
ZNF713 is in a complex with RORA.